EC 4.99.1.3: sirohydrochlorin cobaltochelatase

Reaction catalysed:
- Co-sirohydrochlorin + 2 H(+) = sirohydrochlorin + Co(2+)
- Co-precorrin-2 + 3 H(+) = precorrin-2 + Co(2+)
Other names: anaerobic cobalt chelatase; cobaltochelatase
Comments:
- This enzyme, which forms part of the anaerobic (early cobalt insertion) cobalamin biosynthesis pathway, is a type II chelatase.
- It is ATP-independent and exists as either a monomer (CbiX) or a homodimer (CibK).
- CbiK from Salmonella enterica uses precorrin-2 as the substrate to yield cobalt-precorrin-2.
- The enzyme contains two histidines at the active site that are thought to be involved in the deprotonation of the tetrapyrrole substrate as well as in metal binding.
- CbiX from Bacillus megaterium inserts cobalt at the level of sirohydrochlorin (factor-II) rather than precorrin-2.
- See EC 6.6.1.2 for the cobaltochelatase that participates in the aerobic cobalamin biosynthesis pathway.
Class: Lyases (EC 4.-.-.-) > Other lyases (EC 4.99.-.-) > Other lyases (EC 4.99.1.-)
Rhea reactions: Co-sirohydrochlorin + 2 H(+) = sirohydrochlorin + Co(2+) (RHEA:15893); Co-precorrin-2 + 3 H(+) = precorrin-2 + Co(2+) (RHEA:26269)
Cofactors recorded on its proteins: [4Fe-4S] cluster (2)
Pathways recorded on its proteins:
- Cofactor biosynthesis; adenosylcobalamin biosynthesis; cob(II)yrinate a,c-diamide from sirohydrochlorin (anaerobic route) (24)
- Porphyrin-containing compound metabolism; siroheme biosynthesis; siroheme from sirohydrochlorin (1)

Swiss-Prot proteins (25 in 24 organisms):
- Archaeoglobus fulgidus (strain ATCC 49558 / DSM 4304 / JCM 9628 / NBRC 100126 / VC-16): cbiX (O29537)
- Halobacterium salinarum (strain ATCC 700922 / JCM 11081 / NRC-1) (Halobacterium halobium): cbiX (Q9HQM3)
- Methanocaldococcus jannaschii (strain ATCC 43067 / DSM 2661 / JAL-1 / JCM 10045 / NBRC 100440) (Methanococcus jannaschii): cbiX (Q58380)
- Methanococcoides burtonii (strain DSM 6242 / NBRC 107633 / OCM 468 / ACE-M): cbiX (Q12X56)
- Methanococcus aeolicus (strain ATCC BAA-1280 / DSM 17508 / OCM 812 / Nankai-3): cbiX (A6UWT5)
- Methanococcus maripaludis (strain DSM 14266 / JCM 13030 / NBRC 101832 / S2 / LL): cbiX (P61819)
- Methanopyrus kandleri (strain AV19 / DSM 6324 / JCM 9639 / NBRC 100938): cbiX (Q8TY77)
- Methanosarcina acetivorans (strain ATCC 35395 / DSM 2834 / JCM 12185 / C2A): cbiX (Q8TJZ5)
- Methanosarcina barkeri (strain Fusaro / DSM 804): cbiX (P61816)
- Methanosarcina mazei (strain ATCC BAA-159 / DSM 3647 / Goe1 / Go1 / JCM 11833 / OCM 88) (Methanosarcina frisia): cbiX (Q8PZH6)
- Methanothermobacter thermautotrophicus (strain ATCC 29096 / DSM 1053 / JCM 10044 / NBRC 100330 / Delta H) (Methanobacterium thermoautotrophicum): cbiX (O27448)
- Nitratidesulfovibrio vulgaris (strain ATCC 29579 / DSM 644 / CCUG 34227 / NCIMB 8303 / VKM B-1760 / Hildenborough) (Desulfovibrio vulgaris): cbiKc (Q72CB8), cbiKp (Q72EC8)
- Priestia megaterium (Bacillus megaterium): cbiX (O87690)
- Saccharolobus islandicus (strain L.S.2.15 / Lassen #1) (Sulfolobus islandicus): cbiX (C3MR05)
- Saccharolobus islandicus (strain M.14.25 / Kamchatka #1) (Sulfolobus islandicus): cbiX (C3MWZ3)
- Saccharolobus islandicus (strain M.16.27) (Sulfolobus islandicus): cbiX (C3MZ53)
- Saccharolobus islandicus (strain M.16.4 / Kamchatka #3) (Sulfolobus islandicus): cbiX (C4KID1)
- Saccharolobus islandicus (strain Y.G.57.14 / Yellowstone #1) (Sulfolobus islandicus): cbiX (C3N773)
- Saccharolobus islandicus (strain Y.N.15.51 / Yellowstone #2) (Sulfolobus islandicus): cbiX (C3NGG2)
- Saccharolobus solfataricus (strain ATCC 35092 / DSM 1617 / JCM 11322 / P2) (Sulfolobus solfataricus): cbiX (Q980A7)
- Salmonella typhimurium (strain LT2 / SGSC1412 / ATCC 700720): cbiK (Q05592)
- Sulfolobus acidocaldarius (strain ATCC 33909 / DSM 639 / JCM 8929 / NBRC 15157 / NCIMB 11770): cbiX (Q4JAI2)
- Sulfurisphaera tokodaii (strain DSM 16993 / JCM 10545 / NBRC 100140 / 7) (Sulfolobus tokodaii): cbiX (Q975N6)
- Synechocystis sp. (strain ATCC 27184 / PCC 6803 / Kazusa): cbiX (Q55451)
